Organism: Homo sapiens
Source: miRTarBase
Content: experimentally tested microRNA to target interactions; genes are those of the organism named

Repressed targets with strong evidence (5):
- HMGA1 (high mobility group AT-hook 1): Flow, Luciferase reporter assay, qRT-PCR, Western blot; PMID 27347322
- HMGA2 (high mobility group AT-hook 2): Luciferase reporter assay, qRT-PCR, Western blot; PMID 26398017
- MALAT1 (metastasis associated lung adenocarcinoma transcript 1): Luciferase reporter assay, qRT-PCR, Western blot; PMID 28396617
- PTEN (phosphatase and tensin homolog): Luciferase reporter assay, Western blotting, Immunofluorescence, qRT-PCR; PMID 34055067, 33911465
- TRIB2 (tribbles pseudokinase 2): GFP reporter assay; PMID 23071539

Weak evidence from HITS-CLIP, PMID 19536157 (5):
CSNK1A1, DIP2A, PDE4DIP, POLR2E, PRKX

Weak evidence from HITS-CLIP, PMID 23313552 (6):
ACBD5 UBE2H PLAC8 MTMR12 HYCC2 CEMIP2

Weak evidence from HITS-CLIP, PMID 23824327 (58):
ADM2, AGTPBP1, AKIRIN1, ALDH6A1, AQR, ARHGEF39, ASXL3, BMPR1A, C1orf50, CDK9, DCP1A, DNAAF10, EFCAB14, FAM177A1, FAXC, FKTN, FMC1-LUC7L2, FPR1, GLTP, HPSE, HSPD1, KDELR1, LRRC27, LUC7L2, MCM8,
MICA, MTA3, MYOZ3, NUS1, NWD1, OCIAD2, ORC6, PDE12, PDE4C, PHAX, PNPLA3, RBM48, RGS17, RHCG, RNF11, RNF216, RPL37, SEPTIN14, SLC31A1, SLC35B3, SLFN13, SSBP2, SSR1, SSR3, TIMM29,
TIPE1, TTLL12, TUBGCP5, UGGT1, ZKSCAN1, ZNF347, ZNF566, ZNF860

Weak evidence from HITS-CLIP, PMID 27418678 (4):
- EP300 (EP300 lysine acetyltransferase)
- MFHAS1 (multifunctional ROCO family signaling regulator 1)
- TNFSF10 (TNF superfamily member 10)
- ZNF134 (zinc finger protein 134)

Weak evidence from HITS-CLIP, PMID 28735896 (1):
PCK1

Weak evidence from PAR-CLIP, HITS-CLIP, PMID 21572407 (1):
- UBR3 (ubiquitin protein ligase E3 component n-recognin 3)

Weak evidence from PAR-CLIP, PMID 20371350 (16):
SMIM9, HAUS8, NSA2, CSTF2, BMP2K, ZDHHC18, WNK1, STRADB, BMAL2, ATP2B1, TSHZ1, CDV3, TBC1D13, TMEM254, ARF1, SDE2

Weak evidence from PAR-CLIP, PMID 21572407 (22):
SFPQ FAABTP ZBTB24 SLC5A3 MTCL3 TSC22D2 SLC25A36 PHAF1 ALG1 ZNF608 PPP1R15B TUB GSK3B VANGL2 DDX3X PDCD10 KIAA0408 ZNF410 CHAC1 EPB41L3 RHOQ MAN2A1

Weak evidence from PAR-CLIP, PMID 22012620 (9):
- MAP1B (microtubule associated protein 1B)
- LRRTM4 (leucine rich repeat transmembrane neuronal 4)
- B3GALT5 (beta-1,3-galactosyltransferase 5)
- TOB1 (transducer of ERBB2, 1)
- KMT5A (lysine methyltransferase 5A)
- ZNF451 (zinc finger protein 451)
- PPP2R5D (protein phosphatase 2 regulatory subunit B'delta)
- GALNT3 (polypeptide N-acetylgalactosaminyltransferase 3)
- MAD2L1 (mitotic arrest deficient 2 like 1)

Weak evidence from PAR-CLIP, PMID 22100165 (5):
MAPK6 OTUD4 NUFIP2 ARMH4 ZNF772

Weak evidence from PAR-CLIP, PMID 23446348 (8):
BRCA1, CCND2, DEPDC1, E2F7, NABP1, PMAIP1, TNRC6B, ZBTB18

Weak evidence from PAR-CLIP, PMID 23592263 (28):
- ADM (adrenomedullin)
- AGPAT5 (1-acylglycerol-3-phosphate O-acyltransferase 5)
- BLOC1S2 (biogenesis of lysosomal organelles complex 1 subunit 2)
- CD55 (CD55 molecule (Cromer blood group))
- CES2 (carboxylesterase 2)
- CKS2 (CDC28 protein kinase regulatory subunit 2)
- CREBRF (CREB3 regulatory factor)
- CTNS (cystinosin, lysosomal cystine transporter)
- DDIT4 (DNA damage inducible transcript 4)
- EDEM3 (ER degradation enhancing alpha-mannosidase like protein 3)
- ETF1 (eukaryotic translation termination factor 1)
- GTF2A1 (general transcription factor IIA subunit 1)
- KLHL15 (kelch like family member 15)
- KPNA2 (karyopherin subunit alpha 2)
- LOXL2 (lysyl oxidase like 2)
- MDM2 (MDM2 proto-oncogene)
- PSAT1 (phosphoserine aminotransferase 1)
- SACS (sacsin molecular chaperone)
- SERP1 (stress associated endoplasmic reticulum protein 1)
- SLC26A2 (solute carrier family 26 member 2)
- TAF13 (TATA-box binding protein associated factor 13)
- TET3 (tet methylcytosine dioxygenase 3)
- TMTC3 (transmembrane O-mannosyltransferase targeting cadherins 3)
- TNRC6A (trinucleotide repeat containing adaptor 6A)
- UBN2 (ubinuclein 2)
- UQCR11 (ubiquinol-cytochrome c reductase, complex III subunit XI)
- ZBTB45 (zinc finger and BTB domain containing 45)
- ZNF426 (zinc finger protein 426)

Weak evidence from PAR-CLIP, PMID 24398324 (8):
CHEK2, CREBZF, ADAM17, RNF6, MAT2A, FRAT2, ZNF664, MTDH

Weak evidence from PAR-CLIP, PMID 26701625 (4):
ADGRG7 NIP7 HSPA8 PHLDA1

Weak evidence from PAR-CLIP, PMID 27292025 (15):
NUP42 RABL3 KIF3A TMEM154 RABGAP1L EID2B METTL2B ZNF669 ITGA2 GRK2 C3 RRP36 CAPZA1 MINDY1 TPMT

microRNA: hsa-miR-1297
